Possible Caenorhabditis elegans genes, matched automatically to the figure's text: odr-1, tax-2, tax-4, daf-11, odr-3, gpa-3, gpa-5, arr-1, gpa-13, rgs-3, tax-6, eat-4, dgk-1, egl-4, goa-1, egl-30

Caption: Odor-signaling pathway in C. elegans illustrated by pathway position and based on genetic interactions. (a) Summary of volatile odor signaling in C. elegans. (b) Schematic of an interaction-based odor network from C. elegans.
Paper: Investigating the Relationship between Topology and Evolution in a Dynamic Nematode Odor Genetic Network. David A. Fitzpatrick, et al. Int J Evol Biol. 2012;2012:548081. PMC3465961, F1
Pathway figure: Odor-signaling pathway in C
